Pathway figure: Summary schematic of sustained shear stimulus flow-mediated vasodilation (SS-FMD) compared with reactive hyperemia flow-mediated vasodilation (RH-FMD)
Paper: Flow-mediated dilation stimulated by sustained increases in shear stress: a useful tool for assessing endothelial function in humans?. Joshua C. Tremblay, et al. Am J Physiol Heart Circ Physiol. 2018 Mar 1;314(3):H508-H520. PMC5899264, F3

Caption: Summary schematic of sustained shear stimulus flow-mediated vasodilation (SS-FMD) compared with reactive hyperemia flow-mediated vasodilation (RH-FMD). The results from cell culture and isolated vessel studies suggest that transient and sustained shear stress are differentially transduced by the endothelium. Transient increases in shear stress are thought to activate endothelial nitric oxide (NO) synthase (eNOS) and produce NO via a Ca2+-dependent pathway, whereas sustained increases in shear stress activate eNOS in a distinct, Ca2+-independent pathway (, ). Hypothetically extrapolated to in vivo conduit artery studies, RH-FMD is depicted as reflecting primary recruitment of the Ca2+-dependent eNOS activation pathway. SS-FMD is depicted as initially eliciting Ca2+-dependent eNOS activation (if the initial increase in shear is abrupt); however, the prolonged stimulus is identified as relying to a greater extent on Ca2+-independent eNOS activation. There is evidence for involvement of endothelium-derived hyperpolarizing factors, namely epoxyeicosatrienoic acids (EETs), in both RH-FMD and SS-FMD (, ). Reactive oxygen species appear to contribute to SS-FMD (), and H2O2 may be the responsible signaling molecule. There is emerging evidence that endothelin-1 (ET-1) binding to endothelial ET-1 type B (ETB) receptors contributes to SS-FMD by facilitating ET-1 uptake; when ET-1 binds to ET type A (ETA) receptors, vasoconstriction is promoted (). Distinct RH-FMD versus SS-FMD pathways may be differentially affected by certain interventions and cardiovascular risk factors [smoking, type 1 diabetes mellitus (T1DM), hypercholesterolemia, high-fat meal, and acute mental stress], thereby providing a theoretical basis for the disparate findings of SS-FMD and RH-FMD. There is a need to incorporate both SS-FMD and RH-FMD in future studies to further understand the mechanistic and functional distinctions of SS-FMD and RH-FMD in the context of endothelial function.
